EC 2.4.1.175: glucuronosyl-N-acetylgalactosaminyl-proteoglycan 4-beta-N-acetylgalactosaminyltransferase (BRENDA) (part 3 of 3)
Reaction: UDP-N-acetyl-alpha-D-galactosamine + beta-D-glucuronosyl-(1->3)-N-acetyl-beta-D-galactosaminyl-proteoglycan = UDP + N-acetyl-beta-D-galactosaminyl-(1->4)-beta-D-glucuronosyl-(1->3)-N-acetyl-beta-D-galactosaminyl-proteoglycan

Subunits:
- homology modeling of the N-terminal domain of CSS2 variants, three-dimensional structure of the N-terminal domain of CSS2 variants showing differences in the catalytic sites, overview; Mus musculus [Ogawa 2010]
- x * 111000, about, sequence calculation, x * 100000-130000, recombinant His-tagged enzyme, SDS-PAGE; Avibacterium paragallinarum [Wang 2018]
- x * 95000, recombinant enzyme, SDS-PAGE; Homo sapiens [Uyama 2002, Uyama 2003]

Molecular weight:
- 160000 Da (gel filtration); Bos taurus [Tsuchida 1999]
- 82000 Da (SDS-PAGE); Escherichia coli [Sugiura 2008]
- 95000 Da (x * 95000, recombinant enzyme, SDS-PAGE); Homo sapiens [Uyama 2002, Uyama 2003]

pH optimum:
- 5.8 (Mes buffer, reaction with chondroitin sulfate C11 and UDP-glucuronic acid); Homo sapiens [Yada 2003]
- 6.2 (Mes buffer, reaction with chondroitin sulfate C10 and UDP-GalNAc); Homo sapiens [Yada 2003]
- 6.2 (assay at); Mus musculus [Ogawa 2010]
- 6.5; Bos taurus [Kitagawa 1995]
- 6.5 (assay at); Homo sapiens, Bos taurus [Uyama 2002, Uyama 2003, Kitagawa 2001, Tsuchida 1999, Izumikawa 2013]
- 7 (assay at); Avibacterium paragallinarum [Wang 2018]
- 7-7.5; Escherichia coli [Ninomiya 2002]
- 7.4; Bos taurus [Rohrmann 1985]

Temperature optimum:
- 25 °C (highest product chain length); Escherichia coli [Ninomiya 2002]
- 25-37 °C (assay at); Avibacterium paragallinarum [Wang 2018]
- 30 °C (assay at); Bos taurus [Rohrmann 1985]
- 30 °C (highest reaction rate); Escherichia coli [Ninomiya 2002]
- 37 °C (assay at); Homo sapiens, Bos taurus, Mus musculus [Uyama 2003, Kitagawa 1995, Ogawa 2010, Izumikawa 2013]

Temperature range:
- ApCS is a cold-active enzyme; Avibacterium paragallinarum [Wang 2018]

Thermal stability:
- 30 °C (60% activity remaining after 10 h, 40% activity remaining after 70 h); Avibacterium paragallinarum [Wang 2018]
- 4-20 °C (75% activity remaining after 10 h, 60% activity remaining after 70 h); Avibacterium paragallinarum [Wang 2018]
- 40-55 °C (inactivation within 5 h); Avibacterium paragallinarum [Wang 2018]
- 50 °C (t1/2: 5 min, 90% loss of activity within 20 min); Bos taurus [Rohrmann 1985]

Stability:
- ion-exchange chromatography on DEAE-trisacryl inactivates; Bos taurus [Rohrmann 1985]
- rapid thermodenaturation; Bos taurus [Rohrmann 1985]
- stable against freeze-thawing in liquid N2 several times; Bos taurus [Tsuchida 1999]
- unstable upon purification; Bos taurus [Rohrmann 1985]

Storage:
- -80°C, MES/NaOH, 50 mM, pH 6.5, 1 mM dithiothreitol, stable for at least a few months; Bos taurus [Tsuchida 1999]

Crystal structure:
- K4CP in the presence of UDP and UDP-N-acetylgalactosamine as well as with UDP and UDP-glucuronic acid, hanging drop vapor diffusion method and batch method, using 15-20% (w/v) PEG 3350 and 200 mM NaCl; Escherichia coli [Osawa 2009]

Cloning:
- ChGn-2, expression analysis by quantitative real-time RT-PCR, co-expression of ChGn-1 or ChGn-2 into sog9 and L cells, sog9 is a mutant L cell line are deficient in the expression of chondroitin 4-O-sulfotransferase-1, C4ST-1, disaccharide composition of chondroitin sulfate in control and transfected L cells, overview; Mus musculus [Izumikawa 2011]
- CSS2 quantitative expression analysis by realtime RT-PCR, overview; Mus musculus [Ogawa 2012]
- DNA and amino acid sequence determination and analysis, expression as soluble His-tagged protein in Escherichia coli strain TOP10; Escherichia coli [Ninomiya 2002]
- DNA sequence determination and analysis, expression of a truncated form, consisting of the putative catalytic domain, in Spodoptera frugiperda Sf21 insect cells as a soluble FLAG-tagged protein; Homo sapiens [Gotoh 2002]
- DNA sequence determination, expression in Escherichia coli of amino acid residues 1-704 of total 965 as soluble functional protein; Pasteurella multocida [DeAngelis 2000]
- DNA sequence determination, genomic organization and chromosome localization, functional expression as soluble protein fused to protein A IgG-binding domain in COS-1 cells, secretion into the medium; Homo sapiens [Uyama 2002, Uyama 2003]
- expressed in Escherichia coli BL21(DE3) cells; Escherichia coli [Osawa 2009, Sobhany 2008]
- expressed in Escherichia Top10 cells; Escherichia coli [Sugiura 2008]
- expressed in HeLa cells; Homo sapiens [Izumikawa 2007]
- expression in COS cells; Homo sapiens [Yada 2003]
- gene acbD, encoded within the presumed capsule biosynthesis gene cluster, functional recombinant expression of N-terminally His-tagged enzyme in Escherichia coli strain BL21(DE3) as soluble protein; Avibacterium paragallinarum [Wang 2018]
- gene ChSy-1, genotyping in healthy persons and multiple sclerosis patients, recombinant expression of wild-type and mutant enzymes in COS-1 cells; Homo sapiens [Saigoh 2016]
- gene CHSY1, quantitative reverse-transcription PCR enzyme expression analysis; Homo sapiens [Momose 2016a]
- gene CHSY1, quantitative RT-PCR enzyme expression analysis; Homo sapiens [Momose 2016b]
- gene CHSY1, quantitative RT-PCR enzyme expressiona analysis; Homo sapiens [Liao 2020]
- gene chsy1, real-time PCR enzyme expression analysis; Rattus norvegicus [Hu 2015]
- gene CHSY1, soluble forms of wild-type and mutant ChSy-1 is heterologously expressed in COS-1 cells, the recombinant enzymes are secreted to the medium, quantitative real-time RT-PCR enzyme expression analysis; Homo sapiens [Izumikawa 2013]
- genomic organization and chromosome localization, functional expression as soluble protein fused to protein A IgG-binding domain in COS-1 cells, secretion into the medium; Homo sapiens [Kitagawa 2001]
- GFP-tagged and DsRed-monomer tagged enzyme expressed in HeLa cells; Homo sapiens [Izumikawa 2008]
- individual overexpression of soluble forms of FLAG- and Myc-tagged splice variants CSS2A and CSS2B in COS-7 cells, co-expression with CSS1, EC 2.4.1.174. Whereas CSS2A facilitates chondroitin sulfate biosynthesis, CSS2B inhibits it. Analysis of transcription levels of CSS2 variants; Mus musculus [Ogawa 2010]
- soluble form of the enzyme lacking the first 129 amino acids expressed as protein A fusion protein in COS-1 cells; Homo sapiens [Izumikawa 2007]
- soluble form of the enzyme lacking the first 57 amino acids expressed as protein A fusion protein in COS-1 cells; Homo sapiens [Izumikawa 2008]

Purification:
- glutathione Sepharose column chromatography and Superdex 200 gel filtration; Escherichia coli [Osawa 2009]
- glutathione-Sepharose resin column chromatography; Escherichia coli [Sobhany 2008]
- Ni-NTA agarose column chromatography; Escherichia coli [Sugiura 2008]
- partially solubilized with a buffer containing 2% Triton X-100, 20% glycerol and phospholipase A2; Bos taurus [Rohrmann 1985]
- recombinant His-tagged enzyme expressed in E. coli strain TOP10; Escherichia coli [Ninomiya 2002]
- recombinant protein using protein A-tag; Homo sapiens [Izumikawa 2008]
- recombinant soluble N-terminally His-tagged enzyme from Escherichia coli strain BL21(DE3) by nickel affinity chromatography; Avibacterium paragallinarum [Wang 2018]

Application:
- diagnostics (chondroitin sulfate synthase 1 expression is associated with malignant potential of soft tissue sarcomas with myxoid substance. High expression of CHSY1 is significantly associated with poorer patient outcomes); Homo sapiens [Momose 2016a]
- medicine (CHSY1 expression is closely associated with malignant potential of soft tissue sarcomas with myxoid substance); Homo sapiens [Momose 2016b]
- medicine (antimicrobial approach, understanding microbial capsule biosynthesis may assist the uncloaking of bacterial camouflage without disrupting host GAG synthesis); Escherichia coli, Pasteurella multocida [DeAngelis 2002]
- medicine (gene ChGn-2 may serve as a plausible target to treat atherosclerotic-related diseases in humans); Homo sapiens [Adhikara 2019]

Names used:
- see also EC 2.4.1.226; Avibacterium paragallinarum, Homo sapiens, Mus musculus [Wang 2018, Adhikara 2019, Momose 2016b, Ida-Yonemochi 2018]
- the enzyme also has N-acetylgalactosaminyltransferase I activity, EC 2.4.1.174; Homo sapiens [Gotoh 2002, Uyama 2002, Uyama 2003]
- the enzyme also has the 3-beta-glucuronosyltransferase, EC 2.4.1.226, activity; Homo sapiens, Escherichia coli, Bos taurus, Pasteurella multocida [Kitagawa 2001, Ninomiya 2002, Tsuchida 1999, DeAngelis 2002]
- the enzyme shows no 3-beta-glucuronosyltransferase activity, EC 2.4.1.226; Homo sapiens [Uyama 2002]
- the human form of this enzyme is a bifunctional glycosyltransferase, which also has the 3-beta-glucuronosyltransferase, EC 2.4.1.226, activity required for the synthesis of the chondroitin sulfate disaccharide repeats. Similar chondroitin synthase co-polymerases can be found in Pasteurella multocida and Escherichia coli.; Homo sapiens, Escherichia coli, Bos taurus, Pasteurella multocida [Gotoh 2002, Uyama 2002, Uyama 2003, Ninomiya 2002, Tsuchida 1999, DeAngelis 2002]
- AcbD; Avibacterium paragallinarum [Wang 2018]
- ApCS; Avibacterium paragallinarum [Wang 2018]
- bifunctional CS synthase; Homo sapiens [Liao 2020]
- ChGn-1; Homo sapiens [Saigoh 2016]
- ChGn-2; Mus musculus, Homo sapiens [Izumikawa 2011, Adhikara 2019]
- chondroitin galactosaminyltransferase; Homo sapiens [Uyama 2002, Uyama 2003]
- chondroitin N-acetylgalactosaminyltransferase-1; Homo sapiens [Izumikawa 2013]
- chondroitin N-acetylgalactosaminyltransferase-2; Mus musculus [Izumikawa 2011]
- chondroitin polymerase; Escherichia coli [Ninomiya 2002, Osawa 2009, Sugiura 2008, Sobhany 2008]
- chondroitin sulfate beta-1,4-N-acetylgalactosaminyltransferase-1; Homo sapiens [Saigoh 2016]
- chondroitin sulfate glucuronyltransferase; Homo sapiens [Izumikawa 2008]
- chondroitin sulfate glycosyltransferase; Homo sapiens [Tew 2008]
- chondroitin sulfate N-acetylgalactosaminyltransferase-1; Mus musculus [Ida-Yonemochi 2018]
- chondroitin sulfate N-acetylgalactosaminyltransferase-2; Homo sapiens, Mus musculus [Adhikara 2019]
- chondroitin sulfate synthase 1; Rattus norvegicus, Homo sapiens [Hu 2015, Momose 2016a, Momose 2016b, Liao 2020]
- chondroitin sulfate synthase-1; Mus musculus, Homo sapiens [Yin 2009, Izumikawa 2013]
- chondroitin sulfate synthase-2; Mus musculus [Ogawa 2012]
- chondroitin sulfate synthase-2/chondroitin polymerizing factor; Mus musculus [Ogawa 2010]
- chondroitin sulfate synthase-3; Homo sapiens [Yada 2003, Izumikawa 2007]
- chondroitin synthase; Homo sapiens, Avibacterium paragallinarum [Kitagawa 2003, Wang 2018]
- chondroitin synthase 1; Homo sapiens [Zou 2009]
- chondroitin synthase-1; Homo sapiens [Tew 2008]
- chondroitin synthase-2 (based on the experimental results chondroitin sulfate synthase-3 is renamed into chondroitin synthase-2); Homo sapiens [Izumikawa 2007]
- chondroitin synthase-3 (based on the experimental results CSGlcA-T renamed into chondroitin synthase-3); Homo sapiens [Izumikawa 2008]
- CHPF; Homo sapiens [Adhikara 2019]
- ChSy; Homo sapiens [Kitagawa 2003]
- ChSy-1; Homo sapiens [Izumikawa 2013]
- ChSy-2; Homo sapiens [Izumikawa 2007]
- ChSy-3; Homo sapiens [Izumikawa 2008]
- CHSY1; Homo sapiens, Rattus norvegicus [Zou 2009, Tew 2008, Hu 2015, Momose 2016a, Momose 2016b, Liao 2020]
- CS glycosyltransferase; Homo sapiens [Tew 2008]
- CS N-acetylgalactosaminyltransferase-1; Mus musculus [Ida-Yonemochi 2018]
- CS synthase 1; Homo sapiens [Liao 2020]
- CS synthase-1; Mus musculus [Yin 2009]
- CSGalNAcT-2; Mus musculus [Sakai 2007]
- CSGlcA-T; Homo sapiens [Izumikawa 2008]
- CSS1; Homo sapiens [Momose 2016b]
- CSS2; Mus musculus [Ogawa 2010, Ogawa 2012]
- CSS3; Homo sapiens [Yada 2003, Izumikawa 2007]
- GalNAc-T; Avibacterium paragallinarum [Wang 2018]
- K4CP; Escherichia coli [Osawa 2009, Sugiura 2008, Sobhany 2008]
- More the enzyme also has the 3-beta-glucuronosyltransferase, EC 2.4.1.226, activity; Pasteurella multocida [DeAngelis 2000]
- More the human form of this enzyme is a bifunctional glycosyltransferase, which also has the 3-beta-glucuronosyltransferase, EC 2.4.1.226, activity required for the synthesis of the chondroitin sulfate disaccharide repeats. Similar chondroitin synthase co-polymerases can be found in Pasteurella multocida and Escherichia coli. Pasteurella multocida; Pasteurella multocida [DeAngelis 2000]

Organism:
- gene CHSY1; Rattus norvegicus [Hu 2015]

References:
[Rohrmann 1985] Rohrmann, K.; Niemann, R.; Buddecke, E. Two N-acetylgalactosaminyltransferases are involved in the biosynthesis of chondroitin sulfate (1985), Eur. J. Biochem., 148, 463-469.
[Gotoh 2002] Gotoh, M.; Sato, T.; Akashima, T.; Iwasaki, H.; Kameyama, A.; Mochizuki, H.; Yada, T.; Inaba, N.; Zhang, Y.; Kikuchi, N.; Kwon, Y.D.; Togayachi, A.; Kudo, T.; Nishihara, S.; Watanabe, H.; Kimata, K.; Narimatsu, H. Enzymatic synthesis of chondroitin with a novel chondroitin sulfate N-acetylgalactosaminyltransferase that transfers N-acetylgalactosamine to glucuronic acid in initiation and elongation of chondroitin sulfate synthesis (2002), J. Biol. Chem., 277, 38189-38196.
[Uyama 2002] Uyama, T.; Kitagawa, H.; Tamura, J.I.; Sugahara, K. Molecular cloning and expression of human chondroitin N-acetylgalactosaminyltransferase. The key enzyme for chain initiation and elongation of chondroitin/dermatan sulfate on the protein linkage region tetrasaccharide shared by heparin/heparan sulfate (2002), J. Biol. Chem., 277, 8841-8846.
[Uyama 2003] Uyama, T.; Kitagawa, H.; Tanaka, J.; Tamura, J.i.; Ogawa, T.; Sugahara, K. Molecular cloning and expression of a second chondroitin N-acetylgalactosaminyltransferase involved in the initiation and elongation of chondroitin/dermatan sulfate (2003), J. Biol. Chem., 278, 3072-3078.
[Kitagawa 2001] Kitagawa, H.; Uyama, T.; Sugahara, K. Molecular cloning and expression of a human chondroitin synthase (2001), J. Biol. Chem., 276, 38721-38726.
[Ninomiya 2002] Ninomiya, T.; Sugiura, N.; Tawada, A.; Sugimoto, K.; Watanabe, H.; Kimata, K. Molecular cloning and characterization of chondroitin polymerase from Escherichia coli strain K4 (2002), J. Biol. Chem., 277, 21567-21575.
[Kitagawa 1995] Kitagawa, H.; Tsuchida, K.; Ujikawa, M.; Sugahara, K. Detection and characterization of UDP-GalNAc: chondroitin N-acetylgalactosaminyltransferase in bovine serum using a simple assay method (1995), J. Biochem., 117, 1083-1087.
[DeAngelis 2000] DeAngelis, P.L.; Padgett-McCue, A.J. Identification and molecular cloning of a chondroitin synthase from Pasteurella multocida type F (2000), J. Biol. Chem., 275, 24124-24129.
[Tsuchida 1999] Tsuchida, K.; Lind, T.; Kitagawa, H.; Lindahl, U.; Sugahara, K.; Lidholt, K. Purification and characterization of fetal bovine serum beta-N-acetyl-D-galactosaminyltransferase and beta-D-glucuronyltransferase involved in chondroitin sulfate biosynthesis (1999), Eur. J. Biochem., 264, 461-467.
[DeAngelis 2002] DeAngelis, P.L. Microbial glycosaminoglycan glycosyltransferases (2002), Glycobiology, 12, 9R-16R.
[Kitagawa 2003] Kitagawa, H.; Izumikawa, T.; Uyama, T.; Sugahara, K. Molecular cloning of a chondroitin polymerizing factor that cooperates with chondroitin synthase for chondroitin polymerization (2003), J. Biol. Chem., 278, 23666-23671.
[Yada 2003] Yada, T.; Sato, T.; Kaseyama, H.; Gotoh, M.; Iwasaki, H.; Kikuchi, N.; Kwon, Y.D.; Togayachi, A.; Kudo, T.; Watanabe, H.; Narimatsu, H.; Kimata, K. Chondroitin sulfate synthase-3. Molecular cloning and characterization (2003), J. Biol. Chem., 278, 39711-39725.
[Sakai 2007] Sakai, K.; Kimata, K.; Sato, T.; Gotoh, M.; Narimatsu, H.; Shinomiya, K.; Watanabe, H. Chondroitin sulfate N-acetylgalactosaminyltransferase-1 plays a critical role in chondroitin sulfate synthesis in cartilage (2007), J. Biol. Chem., 282, 4152-4161.
[Izumikawa 2007] Izumikawa, T.; Uyama, T.; Okuura, Y.; Sugahara, K.; Kitagawa, H. Involvement of chondroitin sulfate synthase-3 (chondroitin synthase-2) in chondroitin polymerization through its interaction with chondroitin synthase-1 or chondroitin-polymerizing factor (2007), Biochem. J., 403, 545-552.
[Izumikawa 2008] Izumikawa, T.; Koike, T.; Shiozawa, S.; Sugahara, K.; Tamura, J.; Kitagawa, H. Identification of chondroitin sulfate glucuronyltransferase as chondroitin synthase-3 involved in chondroitin polymerization: chondroitin polymerization is achieved by multiple enzyme complexes consisting of chondroitin synthase family members (2008), J. Biol. Chem., 283, 11396-11406.
[Zou 2009] Zou, X.H.; Jiang, Y.Z.; Zhang, G.R.; Jin, H.M.; Nguyen, T.M.; Ouyang, H.W. Specific interactions between human fibroblasts and particular chondroitin sulfate molecules for wound healing (2009), Acta Biomater., 5, 1588-1595.
[Osawa 2009] Osawa, T.; Sugiura, N.; Shimada, H.; Hirooka, R.; Tsuji, A.; Shirakawa, T.; Fukuyama, K.; Kimura, M.; Kimata, K.; Kakuta, Y. Crystal structure of chondroitin polymerase from Escherichia coli K4 (2009), Biochem. Biophys. Res. Commun., 378, 10-14.
[Tew 2008] Tew, S.R.; Pothacharoen, P.; Katopodi, T.; Hardingham, T.E. SOX9 transduction increases chondroitin sulfate synthesis in cultured human articular chondrocytes without altering glycosyltransferase and sulfotransferase transcription (2008), Biochem. J., 414, 231-236.
[Yin 2009] Yin, J.; Sakamoto, K.; Zhang, H.; Ito, Z.; Imagama, S.; Kishida, S.; Natori, T.; Sawada, M.; Matsuyama, Y.; Kadomatsu, K. Transforming growth factor-beta1 upregulates keratan sulfate and chondroitin sulfate biosynthesis in microglias after brain injury (2009), Brain Res., 1263, 10-22.
[Sugiura 2008] Sugiura, N.; Shimokata, S.; Minamisawa, T.; Hirabayashi, J.; Kimata, K.; Watanabe, H. Sequential synthesis of chondroitin oligosaccharides by immobilized chondroitin polymerase mutants (2008), Glycoconj. J., 25, 521-530.
[Sobhany 2008] Sobhany, M.; Kakuta, Y.; Sugiura, N.; Kimata, K.; Negishi, M. The chondroitin polymerase K4CP and the molecular mechanism of selective bindings of donor substrates to two active sites (2008), J. Biol. Chem., 283, 32328-32333.
[Izumikawa 2011] Izumikawa, T.; Okuura, Y.; Koike, T.; Sakoda, N.; Kitagawa, H. Chondroitin 4-O-sulfotransferase-1 regulates the chain length of chondroitin sulfate in co-operation with chondroitin N-acetylgalactosaminyltransferase-2 (2011), Biochem. J., 434, 321-331.
[Ogawa 2010] Ogawa, H.; Shionyu, M.; Sugiura, N.; Hatano, S.; Nagai, N.; Kubota, Y.; Nishiwaki, K.; Sato, T.; Gotoh, M.; Narimatsu, H.; Shimizu, K.; Kimata, K.; Watanabe, H. Chondroitin sulfate synthase-2/chondroitin polymerizing factor has two variants with distinct function (2010), J. Biol. Chem., 285, 34155-34167.
[Ogawa 2012] Ogawa, H.; Hatano, S.; Sugiura, N.; Nagai, N.; Sato, T.; Shimizu, K.; Kimata, K.; Narimatsu, H.; Watanabe, H. Chondroitin sulfate synthase-2 is necessary for chain extension of chondroitin sulfate but not critical for skeletal development (2012), PLoS ONE, 7, e43806.
[Izumikawa 2013] Izumikawa, T.; Saigoh, K.; Shimizu, J.; Tsuji, S.; Kusunoki, S.; Kitagawa, H. A chondroitin synthase-1 (ChSy-1) missense mutation in a patient with neuropathy impairs the elongation of chondroitin sulfate chains initiated by chondroitin N-acetylgalactosaminyltransferase-1 (2013), Biochim. Biophys. Acta, 1830, 4806-4812.
[Hu 2015] Hu, B.; Shi, C.; Tian, Y.; Zhang, Y.; Xu, C.; Chen, H.; Cao, P.; Yuan, W. TGF-beta induces up-regulation of chondroitin sulfate synthase 1 (CHSY1) in nucleus pulposus cells through MAPK signaling (2015), Cell. Physiol. Biochem., 37, 793-804.
[Momose 2016a] Momose, T.; Yoshimura, Y.; Harumiya, S.; Isobe, K.; Kito, M.; Fukushima, M.; Kato, H.; Nakayama, J. Chondroitin sulfate synthase 1 expression is associated with malignant potential of soft tissue sarcomas with myxoid substance (2016), Hum. Pathol., 50, 15-23.
[Saigoh 2016] Saigoh, K.; Yoshimura, S.; Izumikawa, T.; Miyata, S.; Tabara, Y.; Matsushita, T.; Miki, T.; Miyamoto, K.; Hirano, M.; Kitagawa, H.; Kira, J.I.; Kusunoki, S. Chondroitin sulfate beta-1,4-N-acetylgalactosaminyltransferase-1 (ChGn-1) polymorphism: association with progression of multiple sclerosis (2016), Neurosci. Res., 108, 55-59.
[Wang 2018] Wang, T.T.; Zhu, C.Y.; Zheng, S.; Meng, C.C.; Wang, T.T.; Meng, D.H.; Li, Y.J.; Zhu, H.M.; Wang, F.S.; Sheng, J.Z. Identification and characterization of a chondroitin synthase from Avibacterium paragallinarum (2018), Appl. Microbiol. Biotechnol., 102, 4785-4797 .
[Adhikara 2019] Adhikara, I.M.; Yagi, K.; Mayasari, D.S.; Ikeda, K.; Kitagawa, H.; Miyata, O.; Igarashi, M.; Hatakeyama, K.; Asada, Y.; Hirata, K.I.; Emoto, N. Chondroitin sulfate N-acetylgalactosaminyltransferase-2 deletion alleviates lipoprotein retention in early atherosclerosis and attenuates aortic smooth muscle cell migration (2019), Biochem. Biophys. Res. Commun., 509, 89-95 .
[Momose 2016b] Momose, T.; Yoshimura, Y.; Harumiya, S.; Isobe, K.; Kito, M.; Fukushima, M.; Kato, H.; Nakayama, J. Chondroitin sulfate synthase 1 expression is associated with malignant potential of soft tissue sarcomas with myxoid substance (2016), Hum. Pathol., 50, 15-23 .
[Liao 2020] Liao, W.C.; Liao, C.K.; Tseng, T.J.; Ho, Y.J.; Chen, Y.R.; Lin, K.H.; Lai, T.J.; Lan, C.T.; Wei, K.C.; Liu, C.H. Chondroitin sulfate synthase 1 enhances proliferation of glioblastoma by modulating PDGFRA stability (2020), Oncogenesis, 9, 9 .
[Ida-Yonemochi 2018] Ida-Yonemochi, H.; Morita, W.; Sugiura, N.; Kawakami, R.; Morioka, Y.; Takeuchi, Y.; Sato, T.; Shibata, S.; Watanabe, H.; Imamura, T.; Igarashi, M.; Ohshima, H.; Takeuchi, K. Craniofacial abnormality with skeletal dysplasia in mice lacking chondroitin sulfate N-acetylgalactosaminyltransferase-1 (2018), Sci. Rep., 8, 17134 .